LGI3
Organism: Homo sapiens
Identifier: Q8N145
Protein name: Leucine-rich repeat LGI family member 3

Regulation collected from pathway and interaction resources:
- BTRC (F-box/WD repeat-containing protein 1A) inhibits LGI3 [SPIKE; PMID 10693759, 20083481]

Intercellular roles and location: ecm, intracellular, ligand, secreted